S100A9 (S100 calcium binding protein A9)
Homo sapiens, PhosphoSitePlus regulatory sites

Protein type: Calcium-binding; Cell development/differentiation; Motility/polarity/chemotaxis
UniProt: P06702

Modified sites with a known effect (1):
- T113 phosphorylation: KPGLGEGtP______ | function: activity, induced; intracellular localization | process: cytoskeletal reorganization | PMID 15905572; 17429438
